Mutations interfering with the function or expression of ion channels (ORAI1, STIM1, LRRC8A) or transporters (MAGT1) in T cells cause channelopathies and immunodeficiency
Navigating the Ethereal Tightrope: The Nanogenerator Manipulates Neurons for Immune Equilibrium. Jia Du, et al. Adv Sci (Weinh). 2026 Mar;13(14). PMC12970229, F28

(a) Mutations interfering with the function or expression of ion channels (ORAI1, STIM1, LRRC8A) or transporters (MAGT1) in T cells cause channelopathies and immunodeficiency. Reproduced with permission [280]. Copyright 2018, Elsevier. (b) Summary of cell types and associated ion channels involved in gut immunity based on current literature. Reproduced with permission [281]. Copyright 2022, Rockefeller University Press. (c) The signaling pathways of ion channels in immune cells under psoriatic conditions. The signaling pathways involving ion channels in immune cells under psoriatic conditions are interactive and regulate the characteristics of immune cells. (d) The signaling pathways of ion channels in sensory neurons in psoriasis. The signaling pathways involving ion channels in sensory neurons contribute significantly to the sensory symptoms, such as itch and pain. Reproduced with permission [282]. Copyright 2024, MDPI

Candidate Homo sapiens genes, from OCR of the figure and alias matching: MAGT1, LAT, STIM1, STIM2, ITCH
